T3 toxin biosynthetic gene cluster from Cylindrospermopsis raciborskii T3 (MIBiG BGC0000928)

Organism: Cylindrospermopsis raciborskii T3 (NCBI taxon 398006)
Biosynthetic class: other
Locus: DQ787200.1
Annotation: completeness unknown, quality questionable, entry retired (Duplicate of BGC0000188).

Compounds
- T3 toxin: C10H17N7O4, 299.1342 Da; SMILES C1CN2C(=N[C@H]([C@H]3[C@]2(C1(O)O)NC(=N3)N)COC(=O)N)N; bioactivity: neurotoxic; database ids pubchem:56947150

Genes, in cluster order
- ABI75088.1: alr5035-like protein
- sxtD (ABI75089.1): sterole desaturase
- ABI75090.1: InsB-like protein
- ABI75091.1: InsA-like protein
- sxtC (ABI75092.1): SxtC
- sxtB (ABI75093.1): cytidine deaminase
- sxtA (ABI75094.1): polyketide synthase-related protein. predicted role: biosynthetic, additional; domain order GNAT - ACP - Aminotran_1_2
- sxtE (ABI75095.1): SxtE
- sxtF (ABI75096.1): sodium-driven multidrug and toxic compound extrusion protein. predicted role: transport
- sxtG (ABI75097.1): amidinotransferase
- sxtH (ABI75098.1): phenylpropionate dioxygenase
- sxtI (ABI75099.1): NodU/CmcH-related carbamoyltransferase
- sxtJ (ABI75100.1): SxtJ
- sxtK (ABI75101.1): SxtK
- sxtL (ABI75102.1): GDSL-lipase
- sxtM (ABI75103.1): sodium-driven multidrug and toxic compound extrusion protein. predicted role: transport
- sxtN (ABI75104.1): sulfotransferase
- sxtX (ABI75105.1): cephalosporin hydroxylase
- sxtW (ABI75106.1): ferredoxin
- sxtV (ABI75107.1): FAD-dependent succinate dehydrogenase/fumarate reductase
- sxtU (ABI75108.1): short-chain alcohol dehydrogenase. predicted role: biosynthetic, additional; domain order PKS_KR
- sxtT (ABI75109.1): phenylpropionate dioxygenase
- sxtS (ABI75110.1): phytanoyl-CoA dioxygenase
- ABI75111.1: cyanophage S-PM2 protein CAF34141-like protein
- sxtR (ABI75112.1): acyl-CoA N-acyltransferase
- sxtQ (ABI75113.1): SxtQ
- sxtP (ABI75114.1): putative saxitoxin-binding protein
- sxtO (ABI75115.1): adenylylsulfate kinase
- ABI75116.1: transposase
- sxtY (ABI75117.1): phosphate uptake regulator
- sxtZ (ABI75118.1): histidine kinase. predicted role: regulatory
- ABI75119.1: transcriptional regulator OmpR family. predicted role: regulatory
- ABI75120.1: HisA-related protein
- ABI75121.1: unknown

References: PMID 18487408

See also: BGC0000188